Text mining of the figure suggests these Homo sapiens genes: CALML3, CSRP3, COTL1, NLRP3, IL1A, IL1B, CRMP1, UTRN, DENR, DNM1L, DAPK2

Caption: The schematic diagram illustrates that CLP induces the activation of GSDMD and subsequently increases Drp1, leading to mitochondrial injury, significant neuronal and synaptic damage, and a decrease in neural oscillations in the hippocampus, ultimately contributing to cognitive impairments. Notably, inhibiting GSDMD/Drp1 pathway might reverse these aberrant changes and ameliorate cognitive deficits in SAE mice
Paper: GSDMD/Drp1 signaling pathway mediates hippocampal synaptic damage and neural oscillation abnormalities in a mouse model of sepsis-associated encephalopathy. Qun Fu, et al. J Neuroinflammation. 2024;21:96. PMC11020266, F8
Pathway figure: GSDMD/Drp1 signaling pathway mediates hippocampal synaptic damage and neural oscillation abnormalities in a mouse model of sepsis-associated encephalopathy
